CYP4F25P (Homo sapiens): relations recorded in Comparative Toxicogenomics Database

CYP4F25P is affected by cadmium dichloride [PMID 26472689].